LINC01160 (Homo sapiens): relations recorded in Comparative Toxicogenomics Database

LINC01160 is affected by N,N-diethyl-m-toluamide [PMID 28991164]; dicrotophos [PMID 28302478]; fipronil [PMID 28991164]; temozolomide [PMID 31758290].